MNXR120181: reaction in the MetaNetX namespace

Reaction: (10E,12E)-tetradec-10,12-dienoyl-CoA + 2 an oxidized b-type cytochrome + 2 H2O = cis-tetradec-11-enoyl-CoA + 2 a reduced b-type cytochrome + O2
Not balanced or not checked.
Compounds:
- (10E,12E)-tetradec-10,12-dienoyl-CoA (MNXM148563; metacycM:CPD-17803), C35H54N7O17P3S, charge -4, SMILES C/C=C/C=C/CCCCCCCCC(=O)SCCNC(=O)CCNC(=O)[C@H](O)C(C)(C)COP(=O)([O-])OP(=O)([O-])OC[C@H]1O[C@@H](N2C=NC3=C2N=CN=C3N)[C@H](O)[C@@H]1OP(=O)([O-])[O-]
- an oxidized b-type cytochrome (MNXM726594; metacycM:Cytochromes-B-Oxidized), C34H30FeN4O4*, charge -1, SMILES [*][Fe-]123N4C5=CC6=[N+]1C(=CC1=C(C=C)C(C)=C(C=C7C(C)=C(CCC(=O)[O-])C(=[N+]72)C=C4C(CCC(=O)[O-])=C5C)N13)C(C)=C6C=C
- H2O (WATER; mnx:WATER), H2O, charge 0, SMILES [H]O[H]
- cis-tetradec-11-enoyl-CoA (MNXM2355; chebi:15461), C35H60N7O17P3S, charge 0, SMILES CC/C=C\CCCCCCCCCC(=O)SCCNC(=O)CCNC(=O)[C@H](O)C(C)(C)COP(=O)(O)OP(=O)(O)OC[C@H]1O[C@@H](N2C=NC3=C2N=CN=C3N)[C@H](O)[C@@H]1OP(=O)(O)O
- a reduced b-type cytochrome (MNXM726611; metacycM:Cytochromes-B-Reduced), C34H30FeN4O4*, charge -2, SMILES [*][Fe-2]123N4C5=CC6=[N+]1C(=CC1=C(C=C)C(C)=C(C=C7C(C)=C(CCC(=O)[O-])C(=[N+]72)C=C4C(CCC(=O)[O-])=C5C)N13)C(C)=C6C=C
- O2 (MNXM735438; chebi:15379), O2, charge 0, SMILES O=O
EC numbers: 1.14.19

The same reaction in each source database:
- MetaCyc RXN-16548: (11Z)-tetradecenoyl-CoA + 2 a ferrocytochrome b5 + dioxygen + 2 H+ = (10E,12E)-tetradec-10,12-dienoyl-CoA + 2 a ferricytochrome b5 + 2 H2O
